Class: protein

Members:
- L3MBTL histone methyl-lysine binding protein 3: L3MBTL3 (L3MBTL histone methyl-lysine binding protein 3)
- spindlin 1: SPIN1 (spindlin 1)

Target family: Methyllysine reader proteins